ADCY5: pathway-derived functional interactions
Reactome functional interaction network. Organism: Homo sapiens.

- ADCY5 acts on and is acted on by [activation, catalysis, same complex, shared input] GNAL.
- ADCY5 inhibits (-) and is acted on by [activation, catalysis, inhibition, same complex, shared input] GNAS.
- ADCY5 is acted on by [activation, same complex, same reaction, shared input] GNAZ.
- ADCY5 is acted on by [activation] EDN1, EDNRA, GNAO1, PRKCE.
- ADCY5 is acted on by [catalysis] GNB3, GNG10, GNG12, GNG2, GNG3, GNG4, GNG5, GNG7, GNG8.
- ADCY5 is functionally linked, without direction, to [activation, inhibition, same complex, same reaction, shared input] GNAI1, GNAI2, GNAI3.
- ADCY5 is functionally linked, without direction, to [same complex, same reaction, shared input] GNAT3.
- ADCY5 is functionally linked, without direction, to [same reaction] ADCY1, ADCY2, ADCY3, ADCY4, ADCY6, ADCY7, ADCY8, ADCY9, CALM3.